Regulated entity: SESN2
Type: protein
Organism: Homo sapiens
Identifier: P58004
Protein name: Sestrin-2

Curated causal relations that act on it:
leucine (small molecule) down-regulates the activity of SESN2 by chemical inhibition.
  Evidence (PMID 26449471; Homo sapiens): We find that leucine, but not arginine, disrupts the Sestrin2- GATOR2 interaction by binding to Sestrin2 with a dissociation constant of 20micromolar, which is the leucine concentration that half-maximally activates mTORC1